FKBP-type peptidyl-prolyl cis-trans isomerase fkpA (fkpA, b3347, UniProt P45523); also called PPIase, Rotamase

Organism: Escherichia coli K-12 MG1655
EC: 5.2.1.8
Location: Periplasm
General function: Posttranslational modification, protein turnover, chaperones
Specific function: PPIases accelerate the folding of proteins. It catalyzes the cis-trans isomerization of proline imidic peptide bonds in oligopeptides

Reactions
Peptidylproline (omega = 180) <=> Peptidylproline (omega = 0)

Gene Ontology
Process: cellular protein metabolic process; macromolecule metabolic process; metabolic process; protein folding; protein metabolic process

References
PMID 9278503, PMID 16738553, PMID 7540828, PMID 9298646, PMID 8878048